pentose phosphate pathway (oxidative branch) I
Organism: Saccharomyces cerevisiae S288C
Type: Gene Ontology causal activity model

Activities:
1. glucose-6-phosphate dehydrogenase activity, enabled by ZWF1 [GO_REF:0000123]
   D-glucopyranose 6-phosphate + NADP(3-) => hydron + NADPH(4-) + 6-O-phosphonato-D-glucono-1,5-lactone(2-) [GO_REF:0000123]
   occurs in: cytosol [GO_REF:0000123]
   part of: pentose-phosphate shunt, oxidative branch [GO_REF:0000123]

2. 6-phosphogluconolactonase activity, enabled by SOL4 [GO_REF:0000123]
   6-O-phosphonato-D-glucono-1,5-lactone(2-) + water => 6-phosphonatooxy-D-gluconate + hydron [GO_REF:0000123]
   occurs in: cytosol [GO_REF:0000123]
   part of: pentose-phosphate shunt, oxidative branch [GO_REF:0000123]

3. 6-phosphogluconolactonase activity, enabled by SOL3 [GO_REF:0000123]
   water + 6-O-phosphonato-D-glucono-1,5-lactone(2-) => hydron + 6-phosphonatooxy-D-gluconate [GO_REF:0000123]
   occurs in: cytosol [GO_REF:0000123]
   part of: pentose-phosphate shunt, oxidative branch [GO_REF:0000123]

4. phosphogluconate dehydrogenase (decarboxylating) activity, enabled by GND2 [GO_REF:0000123]
   6-phosphonatooxy-D-gluconate + NADP(3-) => carbon dioxide + D-ribulose 5-phosphate(2-) + NADPH(4-) [GO_REF:0000123]
   occurs in: cytosol [GO_REF:0000123]
   part of: pentose-phosphate shunt, oxidative branch [GO_REF:0000123]

5. phosphogluconate dehydrogenase (decarboxylating) activity, enabled by GND1 [GO_REF:0000123]
   NADP(3-) + 6-phosphonatooxy-D-gluconate => carbon dioxide + NADPH(4-) + D-ribulose 5-phosphate(2-) [GO_REF:0000123]
   occurs in: cytosol [GO_REF:0000123]
   part of: pentose-phosphate shunt, oxidative branch [GO_REF:0000123]

Gene products: GND1, GND2, SOL3, SOL4, ZWF1